A pathway in Bos taurus.

How the pathway is wired:
- RTK -> PTPN11 [CYTOPLASAM]
- BRAF -> MEK
- MEK -> ERK
- ERK -> TRANSFER FACTOR
- ERK -> Cytoplasmic targets
- TRANSFER FACTOR -> Cell growth, survival,motility
- Cytoplasmic targets -> Cell growth, survival,motility
- SOS1 [CYTOPLASAM] -> RAS:GTP
- RAS:GTP -> NF1 [CYTOPLASAM]
- NF1 [CYTOPLASAM] -> RAS:GDP
- RAS:GDP -> SOS1 [CYTOPLASAM]

Also drawn, without a connecting line: GRB2 [CYTOPLASAM]

Members (4): SOS1, GRB2, PTPN11, NF1

Compounds: RAS:GTP, RTK, RAS:GDP

This is the pathway: Pilocytic astrocytoma
Organism: Bos taurus. WikiPathways WP3122.
This pathway was inferred from Homo sapiens pathway WP2253 with a 100.0% conversion rate.
Classified as: glioma pathway

In  this pathway shows the signaling in the development and behavior of the disease. receptor tyrosine kinase(rtk) is expressed in tumor endothelial cells of adult glioblastomas.NF1 and BRAF genes induced the tumor growth.

Diagram labels: RAF1; CYTOPLASAM; NUCLEUS